KHDC3L (Homo sapiens): relations recorded in PhosphoSitePlus

KHDC3L has its phosphorylation controlled by ATM [PMID 31609975].